# Sodium- and chloride-dependent taurine transporter (gene SLC6A6, UniProt P31641, HMDBP02887, locus 3p25.1); also called Solute carrier family 6 member 6

Organism: Homo sapiens
Location: Membrane; Multi-pass membrane protein
General function: Involved in neurotransmitter:sodium symporter activity
Specific function: Required for the uptake of taurine. Transports both taurine and beta-alanine which requires sodium ions. Chloride ions are necessary for optimal uptake.
Domains: SNF (PF00209)

## Associated metabolites
Sodium; Taurine; beta-Alanine

## Gene Ontology
Biological process: taurine transport; cellular amino acid metabolic process; amino acid transport
Cellular component: integral to membrane; integral to plasma membrane; plasma membrane
Component: membrane; integral to plasma membrane; cell part; integral to membrane; intrinsic to membrane; membrane part
Function: taurine:sodium symporter activity; neurotransmitter:sodium symporter activity; transporter activity; neurotransmitter transporter activity; transmembrane transporter activity
Molecular function: taurine:sodium symporter activity; taurine binding; neurotransmitter:sodium symporter activity
Process: transport; establishment of localization; neurotransmitter transport

## References
PMID 19349973, PMID 15489334, PMID 8382624, PMID 8010975, PMID 8654117